Methicillin sodium (USAN)
KEGG drug D02196
Also called: Meticillin sodium (JAN); Methicillin sodium monohydrate; Staphcillin (TN)

Properties:
- Formula: C17H19N2O6S. Na. H2O
- Exact mass: 420.0967
- Mol weight: 420.41

Efficacy:
- Antibacterial, Cell wall biosynthesis inhibitor

Targets:
- penicillin binding protein

Pathways of the targets:
- Peptidoglycan biosynthesis (ko00550)

Interactions:
- Drug interaction

Class:
- Antibacterial
- DG01710  beta-Lactam antibiotic
- DG01713  Penicillin skeleton group
- DG01480  Penicillin
- DG01779  beta-Lactamase resistant penicillin

Classification:
- Anatomical Therapeutic Chemical (ATC) classification > J ANTIINFECTIVES FOR SYSTEMIC USE > J01 ANTIBACTERIALS FOR SYSTEMIC USE > J01C BETA-LACTAM ANTIBACTERIALS, PENICILLINS > J01CF Beta-lactamase resistant penicillins > J01CF03 Meticillin
- Drug groups > Antibacterial > DG01710  beta-Lactam antibiotic > DG01713  Penicillin skeleton group > DG01480  Penicillin
- Drug groups > Antibacterial > DG01779  beta-Lactamase resistant penicillin > DG02500  Methicillin
- Antimicrobials > Antibacterials > Cell wall biosynthesis inhibitor, beta-lactam > beta-Lactamase resistant penicillin

Comment:
- Same as: C13973
- ATC code: J01CF03
- Chemical structure group: DG02500

Cross-references:
- CAS: 7246-14-2
- PubChem: 7849256
- LigandBox: D02196
- NIKKAJI: J252.786C
